Relations of Homo sapiens LINC01971 in Comparative Toxicogenomics Database, through Pathway Commons

LINC01971 is affected by aristolochic acid A [PMID 33212167].